# ferredoxin-2, mitochondrial
KEGG ortholog K22071
Symbol: FDX2

Diseases:
  Episodic mitochondrial myopathy with or without optic atrophy and reversible leukoencephalopathy (H02771)

Functional classification:
  KEGG Orthology (KO) > Brite Hierarchies > Protein families: genetic information processing > Mitochondrial biogenesis
  Mitochondrial biogenesis > Mitochondrial quality control factors > Regulator of mitochondrial biogenesis > Proteins involved in Fe-S cluster biogenesis

Genes in model organisms:
  Homo sapiens (human): FDX2
  Mus musculus (house mouse): Fdx2
  Drosophila melanogaster (fruit fly): Fdx1
  Caenorhabditis elegans (nematode): Y73F8A.27
  Saccharomyces cerevisiae (budding yeast): YAH1
  Arabidopsis thaliana (thale cress): AT3G07480, MFDX1, MFDX2
  Rattus norvegicus (rat): Fdx2
  Danio rerio (zebrafish): fdx2
  Oryza sativa japonica (Japanese rice): 4342226, 4347157, 4347568

References:
  Sheftel AD et al. Humans possess two mitochondrial ferredoxins, Fdx1 and Fdx2, with distinct roles in steroidogenesis, heme, and Fe/S cluster biosynthesis. Proc Natl Acad Sci U S A 107:11775-80 (2010) doi:10.1073/pnas.1004250107
